Kinetic measurements of one enzymatic reaction
Zoogloea ramigera: acetyl-CoA C-acetyltransferase (EC 2.3.1.9).
  - forward direction; recombinant; pH 8.1; Km(Acetoacetyl-10-bis-demethylpantetheine 11-pivaloate) 0.00021 M, Vmax 0.0061 mol s^-1 g^-1, kcat/Km(Acetoacetyl-10-bis-demethylpantetheine 11-pivaloate) 1.2e+06 M^-1 s^-1, kcat 266 s^-1

Reaction: Coenzyme A + Acetoacetyl-10-bis-demethylpantetheine 11-pivaloate <-> Acetyl-CoA + Acetyl-10-bis-demethylpantetheine 11-pivaloate (SABIO-RK)